a globoside GalGb4Cer + H2O = beta-D-Gal-(1->3)-beta-D-GalNAc-(1->3)-alpha-D-Gal-(1->4)-beta-D-Gal-(1->4)-D-Glc + an N-acyl-sphingoid base
Rhea reaction RHEA:65556

Left side:
- a globoside GalGb4Cer [β-D-Gal-(1→3)-β-D-GalNAc-(1→3)-α-D-Gal-(1→4)-β-D-Gal-(1→4)-β-D-Glc-(1↔1')-Cer]: CHEBI:140691; formula C36H60N2O28R2, charge 0; SMILES [1*][C@@H](O)[C@H](CO[C@@H]1O[C@H](CO)[C@@H](O[C@@H]2O[C@H](CO)[C@H](O[C@H]3O[C@H](CO)[C@H](O)[C@H](O[C@@H]4O[C@H](CO)[C@H](O)[C@H](O[C@@H]5O[C@H](CO)[C@H](O)[C@H](O)[C@H]5O)[C@H]4NC(C)=O)[C@H]3O)[C@H](O)[C@H]2O)[C@H](O)[C@H]1O)NC([2*])=O
- H2O [water]: CHEBI:15377; formula H2O, charge 0; SMILES O
Right side:
- beta-D-Gal-(1->3)-beta-D-GalNAc-(1->3)-alpha-D-Gal-(1->4)-beta-D-Gal-(1->4)-D-Glc [β-D-Galp-(1→3)-β-D-GalpNAc-(1→3)-α-D-Galp-(1→4)-β-D-Galp-(1→4)-D-Glcp]: CHEBI:141842; formula C32H55NO26, charge 0; SMILES CC(=O)N[C@H]1[C@H](O[C@H]2[C@@H](O)[C@@H](CO)O[C@H](O[C@@H]3[C@H](O)[C@@H](O)[C@H](O[C@H]4[C@H](O)[C@@H](O)C(O)O[C@@H]4CO)O[C@@H]3CO)[C@@H]2O)O[C@H](CO)[C@H](O)[C@@H]1O[C@@H]1O[C@H](CO)[C@H](O)[C@H](O)[C@H]1O
- an N-acyl-sphingoid base [N-acylsphingoid]: CHEBI:83273; formula C4H7NO3R2, charge 0; SMILES [1*][C@@H](O)[C@H](CO)NC([2*])=O
Reaction SMILES (left to right): [1*][C@@H](O)[C@H](CO[C@@H]1O[C@H](CO)[C@@H](O[C@@H]2O[C@H](CO)[C@H](O[C@H]3O[C@H](CO)[C@H](O)[C@H](O[C@@H]4O[C@H](CO)[C@H](O)[C@H](O[C@@H]5O[C@H](CO)[C@H](O)[C@H](O)[C@H]5O)[C@H]4NC(C)=O)[C@H]3O)[C@H](O)[C@H]2O)[C@H](O)[C@H]1O)NC([2*])=O.[H]O[H]>>CC(=O)N[C@H]1[C@H](O[C@H]2[C@@H](O)[C@@H](CO)O[C@H](O[C@@H]3[C@H](O)[C@@H](O)[C@H](O[C@H]4[C@H](O)[C@@H](O)C(O)O[C@@H]4CO)O[C@@H]3CO)[C@@H]2O)O[C@H](CO)[C@H](O)[C@@H]1O[C@@H]1O[C@H](CO)[C@H](O)[C@H](O)[C@H]1O.[1*][C@@H](O)[C@H](CO)NC([2*])=O
Status: approved, chemically balanced.
Gene Ontology function: GO:0047876 endoglycosylceramidase activity
Specific form of: an oligoglycosyl-(1->4)-beta-D-glucosyl-(1<->1)-ceramide + H2O = an oligoglycosyl-(1->4)-D-glucose + an N-acyl-sphingoid base (RHEA:22288)
General form of 1 reaction(s):
- a globoside GalGb4Cer (d18:1(4E)) + H2O = beta-D-Gal-(1->3)-beta-D-GalNAc-(1->3)-alpha-D-Gal-(1->4)-beta-D-Gal-(1->4)-D-Glc + an N-acylsphing-4-enine (RHEA:77675)

Literature: PMID:28179425
